Organism: Staphylococcus aureus (strain Mu50 / ATCC 700699)

Member: Acyl carrier protein, gene acpP (SAV1232), UniProt P0A001
  Location: Cytoplasm
  Function: Carrier of the growing fatty acid chain in fatty acid biosynthesis. Is able to confer high methicillin resistance to S.aureus when overproduced (By similarity).
  Evidence for the pathway: by sequence model
Member: Malonyl CoA-acyl carrier protein transacylase, gene fabD (SAV1230), UniProt Q99UN8, EC 2.3.1.39
  holo-[ACP] + malonyl-CoA = malonyl-[ACP] + CoA [RHEA:41792]
Member: 3-oxoacyl-[acyl-carrier-protein] synthase 2, gene fabF (SAV0984), UniProt Q99VA6, EC 2.3.1.179
  a fatty acyl-[ACP] + malonyl-[ACP] + H(+) = a 3-oxoacyl-[ACP] + holo-[ACP] + CO2 [RHEA:22836]
  (9Z)-hexadecenoyl-[ACP] + malonyl-[ACP] + H(+) = 3-oxo-(11Z)-octadecenoyl-[ACP] + holo-[ACP] + CO2 [RHEA:55040]
  Evidence for the pathway: by similarity
Member: 3-oxoacyl-[acyl-carrier-protein] reductase FabG, gene fabG (SAV1231), UniProt P0A0H9, EC 1.1.1.100
  a (3R)-hydroxyacyl-[ACP] + NADP(+) = a 3-oxoacyl-[ACP] + NADPH + H(+) [RHEA:17397]
Member: Beta-ketoacyl-[acyl-carrier-protein] synthase III, gene fabH (SAV0983), UniProt P68795, EC 2.3.1.180
  malonyl-[ACP] + acetyl-CoA + H(+) = 3-oxobutanoyl-[ACP] + CO2 + CoA [RHEA:12080]
  Location: Cytoplasm
  Evidence for the pathway: by sequence model

Pathway: fatty acid biosynthesis (lipid metabolism) in Staphylococcus aureus (strain Mu50 / ATCC 700699).
